Proposed molecular mechanism underlying increased neural excitabilities and susceptibility to ischemic injury caused by IL-4 deficiency
Deficiency of anti-inflammatory cytokine IL-4 leads to neural hyperexcitability and aggravates cerebral ischemia–reperfusion injury. Xiaoling Chen, et al. Acta Pharm Sin B. 2020 Sep;10(9):1634-1645. PMC7564329, F6

A proposed molecular mechanism underlying increased neural excitabilities and susceptibility to ischemic injury caused by IL-4 deficiency. IL-4 binding to IL-4R actives IL-4 pathway. IL-4 deficiency alters gene transcriptions by downregulating the Kcnn4 gene encoding KCa3.1 protein and Gabra6 gene encoding GABAA receptor chloride channel and upregulating the Scna1 gene encoding Nav1.1 protein through IL-4 signaling pathways. Downregulation of KCa3.1 channels and tonic GABAA receptors can reduce potassium outflow and chloride inflow in neurons, leading to enhanced neuronal firings through membrane depolarization. The upregulation of Nav1.1 channels can increase sodium inflow in neurons. All these alterations can enhance neuronal hyperexcitability and glutamate release from excitatory axon terminals, ultimately increasing susceptibility to ischemic injury. Conversely, enhancement of IL-4 signaling through supplemental IL-4 can increase KCa3.1 and α6 subunit of GABAA receptors in cortical neurons and reverse neuronal hyperexcitability, thus exerting neuroprotection against ischemic injury.

Possible Homo sapiens genes, matched automatically to the figure's text: IL4, GABRA6, SCN1A, IL4R
Possible Mus musculus genes, matched automatically to the figure's text: Il4, Gabra6, Scn1a
